# PdxQ3 - Comamonadaceae

Organism: Comamonadaceae
Source: RegPrecise 3
Regulator type: Transcription factor
Genomes: Delftia acidovorans SPH-1 (1 genes); Methylibium petroleiphilum PM1 (2 genes)
Most common sites: AGTGTAGC-(1)-AGGACAAT-(6)-ATTGTTCC, GTTGTATG-(1)-ATGACAAT-(6)-ATTGTATT

Regulated gene orthologs, most conserved first:
- COG2050 (Uncharacterized protein, possibly involved in aromatic compounds catabolism): 1 of 2 genomes (Daci_2844)
- PF01965 (ThiJ/PfpI domain-containing protein): 1 of 2 genomes (Mpe_A2040)
- pdxO2 (Pyridoxamine 5'-phosphate oxidase-related, FMN-binding): 1 of 2 genomes (Mpe_A2039)

Biological process: Metabolite transport; Pyridoxine/pyridoxal homeostasis
Regulator family: GntR/MocR
